stearoylcarnitine
Homo sapiens, Comparative Toxicogenomics Database, MeSH C000730800

Effects on cell and tissue processes:
- [sodium arsenite affects lipid metabolic process] which results in decreased abundance of stearoylcarnitine, in Hep G2 Cells (PMID 38734222)
- [[Polystyrenes results in increased abundance of Microplastics] which affects metabolic process] which results in decreased abundance of stearoylcarnitine, in Liver, Epithelial Cells, Cell Line, Transformed (PMID 38065500)
